A KEGG ortholog group

[Pathways]
  ATP-dependent chromatin remodeling (map03082)
  Thermogenesis (map04714)
  Hepatocellular carcinoma (map05225)

[Diseases]
  Coffin-Siris syndrome (H01403)
  Congenital hydrocephalus (H01677)

[Functional classification]
  KEGG Orthology (KO) > Brite Hierarchies > Protein families: genetic information processing > Transcription machinery
  KEGG Orthology (KO) > Brite Hierarchies > Protein families: genetic information processing > Chromosome and associated proteins
  Transcription machinery > Eukaryotic type > RNA polymerase II system > Coactivators > BAF/PBAF complex
  Chromosome and associated proteins > Eukaryotic type > Chromatin remodeling factors > BAF complex
  Chromosome and associated proteins > Eukaryotic type > Chromatin remodeling factors > PBAF complex
  Chromosome and associated proteins > Eukaryotic type > Chromatin remodeling factors > GBAF(ncBAF) complex

The ortholog described above: SWI/SNF-related matrix-associated actin-dependent regulator of chromatin subfamily C
KEGG ortholog K11649
Symbol: SMARCC

[Genes in model organisms]
  Homo sapiens (human): SMARCC1, SMARCC2
  Mus musculus (house mouse): Smarcc1, Smarcc2
  Drosophila melanogaster (fruit fly): mor
  Caenorhabditis elegans (nematode): swsn-1
  Arabidopsis thaliana (thale cress): SWI3C, SWI3B, SWI3A, CHB3
  Rattus norvegicus (rat): Smarcc1, Smarcc2
  Danio rerio (zebrafish): smarcc1a, smarcc1b, smarcc2
  Schizosaccharomyces pombe (fission yeast): ssr2, ssr1
  Oryza sativa japonica (Japanese rice): 129388410, 4328597, 4333941, 4334928, CHB705, 9266524

[References]
  Kadam S et al. Functional selectivity of recombinant mammalian SWI/SNF subunits. Genes Dev 14:2441-51 (2000) doi:10.1101/gad.828000
  Wang W et al. Diversity and specialization of mammalian SWI/SNF complexes. Genes Dev 10:2117-30 (1996) PMID:8804307
